Possible Drosophila melanogaster genes, matched automatically to the figure's text: Go, slif, tor, mTor, pg, ecd, EcR, nbs

Caption: (A) Different stages of Drosophila neurogenesis. NBs (blue) are generated during embryonic development; enter quiescence at the embryo to larva transition; re-enter the cell cycle in early larval stages; and cease proliferating during pupal stages. Embryonic and pupal NBs do not increase back to the size of their parent NB after each asymmetric cell division, whereas larval NBs do re-grow. (B) NB exit from quiescence in early larval stages is triggered by larval feeding. Amino acids are sensed by the receptor Slimfast (Slif) in the fat body. Slif activates the TOR pathway and the release of a fat body derived signal (FDS). The FDS stimulates glial cells to secrete Insulin like peptides (dILPs) that activate Insulin signaling and PI3K/TOR signaling in NBs and consequently their proliferation. (C) The switch from growing larval NBs to shrinking pupal NBs is triggered by a pulse of Ecdysone (Ecd) at the larva to pupa transition. Ecd is produced and released by the prothoracic gland (PG), a component of the ring gland. The secreted Ecd binds to its receptor, EcR, in NBs where it induces this change in NB growth properties and, ultimately, NB disappearance.
Paper: Proliferation control in neural stem and progenitor cells. Catarina CF Homem, et al. Nat Rev Neurosci. ;16(11):647-659. PMC4667397, F3
Pathway figure: Proliferation control in neural stem and progenitor cells
